Biosynthetic pathway for GAs and related diterpenoids in F
Isolation and Characterization of the Gibberellin Biosynthetic Gene Cluster in Sphaceloma manihoticola  . Christiane Bömke, et al. Appl Environ Microbiol. 2008 Sep;74(17):5325-5339. PMC2546651, F1

Biosynthetic pathway for GAs and related diterpenoids in F. fujikuroi. The major pathway is indicated by boldface arrows.
